Isofetamid: biotransformation pathway (enviPath, EAWAG-SOIL)

Under aerobic conditions isofetamid was moderately fast degraded, with a half-life between 20 to 100 days. Mineralization to CO2 is considered moderate as it occurred around 20-30%. The major degradation product for both radiolabelled forms of isofetamid was 4HP, which quickly degraded with a half-life of around 2 days. PPA was also observed in soil extracts, along with 3-MTCAM and 3-MTCA but levels remained low. Therefor PPA, MTCAM and 3-MTCA were only considered as minor metabolites.